Pathway figure: Wnt pathways.Notes: (A) Planar cell polarity (PCP) Wnt pathway in “off” state, with no ligand bound to Fzd receptor leads to Beta-catenin proteasome degradation
Paper: The crossroads of breast cancer progression: insights into the modulation of major signaling pathways. Fernando J Velloso, et al. Onco Targets Ther. 2017;10:5491-5524. PMC5701508, F5
Automatic matches of the figure's words to Homo sapiens gene names (unchecked): RYK, RHO, APC

Caption: Wnt pathways.Notes: (A) Planar cell polarity (PCP) Wnt pathway in “off” state, with no ligand bound to Fzd receptor leads to β-catenin proteasome degradation. (B) In the noncanonical β-catenin-independent PCP Wnt pathway, Wnt binds to the Fzd receptor and membrane coreceptors ROR and Ryk. These receptors activate the cytoplasmic signaling protein Dvl, which interacts with Rac and DAAM. Rac activates JNK, while DAAM activates Rho, which activates Rock to regulate cellular cytoskeletal arrangements and actin polymerization. (C) Wnt signaling can also go through the alternative Ca2+-dependent β-catenin-independent pathway, where signaling is mediated by Dvl, G proteins, PKC, CamKII and Cn (calcineurin).
